Relations between molecules in a Homo sapiens pathway from PathBank.
The pairs below are inferred automatically from reactions and complexes. Any citations are for those, not for the pair itself.

AGPAT1 catalyses a step that precedes the step catalysed by LIPC, PLPP1, PLPP2.
ALDH3A1 catalyses a step that precedes the step catalysed by GLYCTK [PMID 4561013, 6884990, 12810727, 12815048].
GLYCTK catalyses a step that precedes the step catalysed by ALDH3A1 [PMID 220505, 5671058, 11579996, 11946484].
Each of GPAM, LIPC catalyses a step that precedes the step catalysed by AGPAT1.
GPD2 catalyses a step that precedes the step catalysed by GPAM.
LPL catalyses a step that precedes the step catalysed by LIPC.
water is consumed under control of LPL, PLPP1.
palmitoyl-CoA is consumed under control of AGPAT1, GPAM.
1-palmitoyl-sn-glycerol 3-phosphate is consumed under control of AGPAT1.
sn-glycerol 3-phosphate is consumed under control of GPAM, GPD1.
dihydroxyacetone phosphate is consumed under control of GPD1, GPD2.
1,4-benzoquinone is consumed under control of GPD2.
3-phosphoglyceric acid is consumed under control of GLYCTK.
alditol is consumed under control of AKR1B1.
DG(16:0/16:0/0:0) is consumed under control of AGPAT1, LIPC.
D-glyceric acid is consumed under control of ALDH3A1, GLYCTK.
glyceraldehyde is consumed under control of AKR1B1, ALDH3A1.
1,2-dihexadecanoyl-sn-glycerol-3-phosphate is consumed under control of PLPP1 [PMID 8498538]; PLPP2.
2-palmitoylglycerol is consumed under control of LIPC.
tripalmitin is consumed under control of LIPC, LPL.
water is used to produce DG(16:0/16:0/0:0), hexadecanoic acid, phosphate(3-).
ATP is used to produce 1,2-dihexadecanoyl-sn-glycerol-3-phosphate, ADP.
palmitoyl-CoA is used to produce 1,2-dihexadecanoyl-sn-glycerol-3-phosphate, 1-palmitoyl-sn-glycerol 3-phosphate, Coenzyme A, tripalmitin.
1-palmitoyl-sn-glycerol 3-phosphate is used to produce 1,2-dihexadecanoyl-sn-glycerol-3-phosphate, Coenzyme A.
sn-glycerol 3-phosphate is used to produce 1-palmitoyl-sn-glycerol 3-phosphate, Coenzyme A, dihydroxyacetone phosphate.
Each of dihydroxyacetone phosphate, 1,4-benzoquinone is used to produce hydroquinone, sn-glycerol 3-phosphate.
3-phosphoglyceric acid is used to produce D-glyceric acid.
alditol is used to produce glyceraldehyde, sn-glycerol 3-phosphate.
DG(16:0/16:0/0:0) is used to produce 1,2-dihexadecanoyl-sn-glycerol-3-phosphate, 2-palmitoylglycerol, ADP, Coenzyme A, hexadecanoic acid, tripalmitin.
D-glyceric acid is used to produce 3-phosphoglyceric acid, ATP, glyceraldehyde.
glyceraldehyde is used to produce D-glyceric acid, alditol.
1,2-dihexadecanoyl-sn-glycerol-3-phosphate is used to produce DG(16:0/16:0/0:0), phosphate(3-).
2-palmitoylglycerol is used to produce alditol, hexadecanoic acid.
tripalmitin is used to produce DG(16:0/16:0/0:0), hexadecanoic acid.
AGPAT1 controls production of 1,2-dihexadecanoyl-sn-glycerol-3-phosphate, Coenzyme A, tripalmitin.
AKR1B1 controls production of alditol, glyceraldehyde.
ALDH3A1 controls production of D-glyceric acid, glyceraldehyde.
GLYCTK controls production of 3-phosphoglyceric acid, D-glyceric acid.
GPAM controls production of 1-palmitoyl-sn-glycerol 3-phosphate, Coenzyme A.
GPD1 controls production of dihydroxyacetone phosphate, sn-glycerol 3-phosphate.
GPD2 controls production of hydroquinone, sn-glycerol 3-phosphate.
LIPC controls production of 2-palmitoylglycerol, DG(16:0/16:0/0:0), alditol, hexadecanoic acid.
LPL controls production of DG(16:0/16:0/0:0), hexadecanoic acid.
PLPP1 controls production of DG(16:0/16:0/0:0), phosphate(3-).
PLPP2 controls production of DG(16:0/16:0/0:0).
water reacts with 1,2-dihexadecanoyl-sn-glycerol-3-phosphate, tripalmitin.
ATP reacts with DG(16:0/16:0/0:0).
palmitoyl-CoA reacts with 1-palmitoyl-sn-glycerol 3-phosphate, DG(16:0/16:0/0:0), sn-glycerol 3-phosphate.
dihydroxyacetone phosphate reacts with 1,4-benzoquinone.
ADP reacts with D-glyceric acid.

Genes (11): AGPAT1, AKR1B1, ALDH3A1, GLYCTK, GPAM, GPD1, GPD2, LIPC, LPL, PLPP1, PLPP2
Small molecules (20): 1,2-dihexadecanoyl-sn-glycerol-3-phosphate; 1,4-benzoquinone; 1-palmitoyl-sn-glycerol 3-phosphate; 2-palmitoylglycerol; 3-phosphoglyceric acid; ADP; ATP; Coenzyme A; D-glyceric acid; DG(16:0/16:0/0:0); alditol; dihydroxyacetone phosphate; glyceraldehyde; hexadecanoic acid; hydroquinone; palmitoyl-CoA; phosphate(3-); sn-glycerol 3-phosphate; tripalmitin; water

Pathway: Glycerol Kinase Deficiency